KCNJ10 (Homo sapiens): relations recorded in HumanCyc
The pairs below are inferred automatically from reactions and complexes. Any citations are for those, not for the pair itself.

KCNJ10 catalyses a step that follows the step catalysed by SLC24A1.
KCNJ10 catalyses a step that precedes the step catalysed by SLC24A1.
KCNJ10 controls transport of the chemical potassium(1+) [PMID 9023774, 9230439, 9452476, 9831708, 10025409, 10219239 and 51 more].